Organism: Marinomonas sp. (strain MWYL1)

Sub-pathway: LL-2,6-diaminopimelate from (S)-tetrahydrodipicolinate (succinylase route)
Step 3 of 3: Succinyl-diaminopimelate desuccinylase, gene dapE (Mmwyl1_1266), UniProt A6VUR6, EC 3.5.1.18
  N-succinyl-(2S,6S)-2,6-diaminopimelate + H2O = (2S,6S)-2,6-diaminopimelate + succinate [RHEA:22608]
  Cofactors: Zn(2+), Co(2+)
  Evidence for the pathway: by sequence model

Pathway: L-lysine biosynthesis via DAP pathway (amino-acid biosynthesis) in Marinomonas sp. (strain MWYL1).
